Regulon: HrcA regulon
Organism: Bifidobacterium longum subsp. infantis ATCC 15697
Source: RegPrecise 3
Regulator type: Transcription factor
Regulation mode: repressor
Size: 4 genes in 3 operons
Method: comparative genomics reconstruction; positions are relative to the first gene's start codon
Biological process: Heat shock response
Effector: Heat shock
Regulator family: HrcA
Regulator locus tag: Blon_1097
Regulog: HrcA - Bifidobacteriaceae

Regulated operons:
- groL. Sites: TTGGCACTCGGCGGTCGCGAGTGCTAA at -145 (score 7); TTAGCACTCGGAGGTCGAGAGTGATAA at -110 (score 7); TCACGACTCGACGCTTGCGAGTGATAA at -62 (score 5.2). Genes: groL (Blon_0694): Heat shock protein 60 family chaperone GroEL.
- hrcA-dnaJ. Site: TTAGCACTCAAGCCTAAGGAGTGCTAA at -191 (score 6.6). Genes: hrcA (Blon_1097): Heat-inducible transcription repressor HrcA; dnaJ (Blon_1098): Chaperone protein DnaJ.
- groS. Site: TTAGCACTCGAGTTGGCAGAGTGCTAA at -140 (score 7.4). Genes: groS (Blon_2257): Heat shock protein 60 family co-chaperone GroES.
